Caption: During aging, gradual dysregulation of Ca2+, oxidative stress, and/or neuroinflammation lead to increased production of Aβ, increased activation of CN or both. In turn, aberrant CN activity leads to synaptic dysfunction and neuroinflammation, in part through increased stimulation of NFAT1. This chain of events leads to mild cognitive impairment (MCI). Note that cyclical interactions between neuroinflammatory processes (i.e. glial activation) and synaptic dysfunction) can maintain the CN/NFAT1 pathway in an activated state, which helps perpetuate deleterious neuronal and glial activities. NFAT1 also helps exacerbate amyloid toxicity through upregulation of BACE1 (see text). Eventually, these interactions progress to a degenerative state (i.e. Alzheimer’s disease) characterized by severe amyloidosis and severe Ca2+ dyshomeostasis leading to greater CN activity. CN triggers neuritic atrophy and cell death cascades through preferential activation of NFAT3.
Paper: NFATs and Alzheimer’s Disease. Hafiz Mohmmad Abdul, et al. Mol Cell Pharmacol. ;2(1):7-14. PMC2855852, F1
Pathway figure: NFATs and Alzheimer’s Disease
